A human gene variant entry

[Variations]
  mutations; OmimVar: 604313

[Networks]
  Galactose degradation (nt06023)

[Diseases]
  Galactokinase deficiency (H02009)

This variant is GALK1 deficiency.
KEGG variant 2584v1, Homo sapiens
Type: Loss of function
Gene: GALK1  galactokinase 1

[References]
  Stambolian D et al. Cloning of the galactokinase cDNA and identification of mutations in two families with cataracts. Nat Genet 10:307-12 (1995) PMID:7670469
